MNXR140768: RXN-4681.c

Reaction: adenosine (MNXM1105760) + FADH2 (MNXM1105762) + 2 H(+) (MNXM1) + (2E)-4-hydroxy-3-methylbut-2-enal (MNXM6825) = FAD (MNXM1364149) + 9-ribosyl-trans-zeatin (MNXM2871) + H2O (WATER)
Mass and charge balanced.
Compounds:
- adenosine (MNXM1105760; chebi:16335), C10H13N5O4, charge 0, SMILES NC1=NC=NC2=C1N=CN2[C@@H]1O[C@H](CO)[C@@H](O)[C@H]1O
- FADH2 (MNXM1105762; chebi:58307), C27H33N9O15P2, charge -2, SMILES CC1=CC2=C(C=C1C)N(C[C@H](O)[C@H](O)[C@H](O)COP(=O)([O-])OP(=O)([O-])OC[C@H]1O[C@@H](N3C=NC4=C3N=CN=C4N)[C@H](O)[C@@H]1O)C1=C(N2)C(=O)NC(=O)N1
- H(+) (MNXM1; mnx:PROTON), H, charge 1, SMILES [H+]
- (2E)-4-hydroxy-3-methylbut-2-enal (MNXM6825; metacycM:CPD-4483), C5H8O2, charge 0, SMILES C/C(=C\C=O)CO
- FAD (MNXM1364149; chebi:57692), C27H33N9O15P2, charge 0, SMILES CC1=CC2=C(C=C1C)N(C[C@H](O)[C@H](O)[C@H](O)COP(=O)(O)OP(=O)(O)OC[C@H]1O[C@@H](N3C=NC4=C3N=CN=C4N)[C@H](O)[C@@H]1O)C1=NC(=O)NC(=O)C1=N2
- 9-ribosyl-trans-zeatin (MNXM2871; chebi:71693), C15H21N5O5, charge 0, SMILES C/C(=C\CNC1=NC=NC2=C1N=CN2[C@@H]1O[C@H](CO)[C@@H](O)[C@H]1O)CO
- H2O (WATER; mnx:WATER), H2O, charge 0, SMILES [H]O[H]
EC numbers: 1.5.99; 1.5.99.12 (cytokinin dehydrogenase)

The same reaction in each source database:
- MetaCyc RXN-4681: trans-zeatin riboside + H2O + FAD + H+ => adenosine + (2E)-4-hydroxy-3-methylbut-2-enal + FADH2
- ModelSEED rxn23971 (RXN-4681.c): H2O + FAD + trans-Zeatin riboside = Adenosine + FADH2 + 3-methyl-4-trans-hydroxy-2-butenal
- ModelSEED rxn30848 (RXN-4681; reac_781): H2O + FAD + trans-Zeatin riboside = Adenosine + FADH2 + 3-methyl-4-trans-hydroxy-2-butenal
- ModelSEED rxn32422 (RXN-4681; rxn1168_r): H2O + FAD + trans-Zeatin riboside = Adenosine + FADH2 + 3-methyl-4-trans-hydroxy-2-butenal
- ModelSEED rxn32451 (RXN-4681; rxn1168_v): H2O + FAD + trans-Zeatin riboside = Adenosine + FADH2 + 3-methyl-4-trans-hydroxy-2-butenal
